MNXR118724: reaction in the MetaNetX namespace

Reaction: aldehydo-D-mannose = beta-D-mannose
Mass and charge balanced.
Compounds:
- aldehydo-D-mannose (MNXM1105806; chebi:37675), C6H12O6, charge 0, SMILES O=C[C@@H](O)[C@@H](O)[C@H](O)[C@H](O)CO
- beta-D-mannose (MNXM731842; chebi:28563), C6H12O6, charge 0, SMILES OC[C@H]1O[C@@H](O)[C@@H](O)[C@@H](O)[C@@H]1O

The same reaction in each source database:
- MetaCyc RXN-14501: aldehydo-D-mannose => beta-D-mannopyranose
